Pathway figure: Pathophysiology of methotrexate‐induced liver injury
Paper: Pharmacological Mechanisms of Phytochemicals and Pharmaceutical Agents in Protecting Against Methotrexate‐Induced Liver Injury. Bushra Zia, et al. Oxid Med Cell Longev. 2026;2026(NA). PMC13062665, F1
Possible Homo sapiens genes, matched automatically to the figure's text: CAT

Caption: Pathophysiology of methotrexate‐induced liver injury. Methotrexate (MTX) induces injury through oxidative stress, apoptosis, inflammation, and fibrosis in the hepatocytes. Excess ROS triggers mitochondrial dysfunction and apoptosis via the Bax/Bcl‐2/cytochrome‐c pathway. MTX also activates NF‐κB, increasing pro‐inflammatory cytokines (TNF‐α, IL‐1β, IL‐6), while chronic inflammation stimulates hepatic stellate cells thereby promoting fibrosis
